A drug

[Properties]
* Formula: C6534H10036N1720O2040S42
* Exact mass: 146580.2721
* Mol weight: 146670.6296
* Type: Peptide Monoclonal antibody
* Sequence: (Heavy chain) EVQLVESGGG LVKPGGSLRL SCAASGYTFS NYWIGWVRQA PGKGLEWIGD IYPGGNYIRN NEKFKDKTTL SADTSKNTAY LQMNSLKTED TAVYYCGSSF GSNYVFAWFT YWGQGTLVTV SSASTKGPSV FPLAPCSRST SESTAALGCL VKDYFPEPVT VSWNSGALTS GVHTFPAVLQ SSGLYSLSSV VTVPSSSLGT KTYTCNVDHK PSNTKVDKRV ESKYGPPCPS CPAPEFLGGP SVFLFPPKPK DTLMISRTPE VTCVVVDVSQ EDPEVQFNWY VDGVEVHNAK TKPREEQFNS TYRVVSVLTV LHQDWLNGKE YKCKVSNKGL PSSIEKTISK AKGQPREPQV YTLPPSQEEM TKNQVSLTCL VKGFYPSDIA VEWESNGQPE NNYKTTPPVL DSDGSFFLYS RLTVDKSRWQ EGNVFSCSVM HEALHNHYTQ KSLSLSLGK (Light chain) DIVMTQSPLS LPVTPGEPAS ISCRSSQRLL SSYGHTYLHW YLQKPGQSPQ LLIYEVSNRF SGVPDRFSGS GSGTDFTLKI SRVEAEDVGV YYCSQSTHVP LTFGQGTKVE IKRTVAAPSV FIFPPSDEQL KSGTASVVCL LNNFYPREAK VQWKVDNALQ SGNSQESVTE QDSKDSTYSL SSTLTLSKAD YEKHKVYACE VTHQGLSSPV TKSFNRGEC (Disulfide bridge: H22-H96, H-136-L219, H149-H205, H228-H'228, H231-H'231, H263-H323, H369-H427, H'22-H'96, H'136-L'219, H'149-H'205, H'263-H'323, H'369-H'427, L23-L93, L139-L199, L'23-L'93, L'139-L'199)

[Efficacy]
* Antiviral, Anti-CCR5 antibody

[Targets]
* CCR5 (CD195)

[Pathways of the targets]
* Viral life cycle - HIV-1 (hsa03250)
* Cytokine-cytokine receptor interaction (hsa04060)
* Viral protein interaction with cytokine and cytokine receptor (hsa04061)
* Chemokine signaling pathway (hsa04062)
* Endocytosis (hsa04144)

Name of this drug: Leronlimab (USAN/INN)
KEGG drug D11399

[Classification]
* Target-based classification of drugs > Cytokines and receptors > Cytokine receptors > Chemokine receptors > CCR5 (CD195)
* Antimicrobials > Antivirals > Entry, fusion or uncoating inhibitor > CCR5 antagonist

[Comment]
* Treatment of HIV infection

[Cross-references]
* CAS: 674782-26-4
* PubChem: 384585377
